Curated chemical-gene interactions, Comparative Toxicogenomics Database
Organism: Cricetulus griseus

Interactions in context:
- AKR1B8 protein results in increased reduction of the compound (PMID 19014918)

Compound: dehydroretinal (MeSH C017184)
